MLLT1 (myeloid/lymphoid or mixed-lineage leukemia (trithorax homolog, Drosophila); translocated to, 1)
Signalling relations curated in SPIKE. Organism: Homo sapiens.

Interacts with: AFF4 (IP) [PMID 20153263]; DOT1L (IP) [PMID 20153263]